Organism: Bos taurus
Type: enzyme
General function: Posttranslational modification, protein turnover, chaperones

## Associated metabolites
Chondroitin sulfate; Chondroitin

Protein: Olfactomedin-like protein 2B (gene OLFML2B, UniProt A6QLD2, BMDBP02081)